Pathway figure: Functional significance of co-occurring mutations in PIK3CA and MAP3K1 in breast cancer
Paper: Functional significance of co-occurring mutations in PIK3CA and MAP3K1 in breast cancer. Alvaro Avivar-Valderas, et al. Oncotarget. 2018 Apr 20;9(30):21444-21458. PMC5940413, F5
Possible Homo sapiens genes, matched automatically to the figure's text: PIK3CA, MAP3K1, IRS1, GRB2, MTOR
Possible Mus musculus genes, matched automatically to the figure's text: Pik3ca, Map3k1, Irs1, Grb2, Mtor

Caption: Illustration contemplating experimental (in vitro, 3D organoids and in vivo) and clinical observations presented in the study. AZD5363 can be used as an efficient compound to treat mPIK3CA tumors by blocking the pathway at the level of AKT. However its efficiency may be compromised in patients harboring co-occurring MAP3K1 LoF mutation. Patients with reduced MAP3K1 expression have deregulated JNK pathway activity and consequently decreased phospho-serine IRS1 (S312) levels. This increases IRS1 stability and subsequently brings about the re-activation of PI3Kα. pS, phospho-serine, GF, growth factor, GF-R, growth factor receptor.
